IRF6 (interferon regulatory factor 6)
Signalling relations curated in SPIKE. Organism: Homo sapiens.

Member of: IFN regulatory factors (family)